LINC02370 (Homo sapiens): relations recorded in Comparative Toxicogenomics Database

LINC02370 is affected by valproic acid [PMID 29154799].